MNXR168886: reaction in the MetaNetX namespace

Reaction: 2 Fe(II)-[cytochrome b5] + O2 + 4alpha-formylzymosterol = 2 Fe(III)-[cytochrome b5] + 4alpha-carboxyzymosterol + H2O
Not balanced or not checked.
Compounds:
- Fe(II)-[cytochrome b5] (MNXM1090125; rheaG:10438)
- O2 (MNXM735438; chebi:15379), O2, charge 0, SMILES O=O
- 4alpha-formylzymosterol (MNXM739479; chebi:146131), C28H44O2, charge 0, SMILES CC(C)=CCC[C@@H](C)[C@H]1CC[C@H]2C3=C(CC[C@]12C)[C@@]1(C)CC[C@H](O)[C@@H](C=O)[C@@H]1CC3
- Fe(III)-[cytochrome b5] (MNXM1090126; rheaG:10439)
- 4alpha-carboxyzymosterol (MNXM739474; chebi:143575), C28H43O3, charge -1, SMILES CC(C)=CCC[C@@H](C)[C@H]1CC[C@H]2C3=C(CC[C@]12C)[C@@]1(C)CC[C@H](O)[C@@H](C(=O)[O-])[C@@H]1CC3
- H2O (WATER; mnx:WATER), H2O, charge 0, SMILES [H]O[H]

The same reaction in each source database:
- Rhea 46480: 4alpha-formylzymosterol + 2 Fe(II)-[cytochrome b5] + O2 + H(+) = 4alpha-carboxyzymosterol + 2 Fe(III)-[cytochrome b5] + H2O
